Left side:
- (5Z,8Z,11Z,14Z)-eicosatetraenoyl-CoA [arachidonoyl-CoA(4−)]: CHEBI:57368; formula C41H62N7O17P3S, charge -4; SMILES CCCCC/C=C\C/C=C\C/C=C\C/C=C\CCCC(=O)SCCNC(=O)CCNC(=O)[C@H](O)C(C)(C)COP(=O)([O-])OP(=O)([O-])OC[C@H]1O[C@@H](n2cnc3c(N)ncnc32)[C@H](O)[C@@H]1OP(=O)([O-])[O-]
- O2 [dioxygen]: CHEBI:15379; formula O2, charge 0; SMILES O=O
Right side:
- (2E,5Z,8Z,11Z,14Z)-eicosatetraenoyl-CoA [(2E,5Z,8Z,11Z,14Z)-icosapentaenoyl-CoA(4−)]: CHEBI:233774; formula C41H60N7O17P3S, charge -4; SMILES CCCCC/C=C\C/C=C\C/C=C\C/C=C\C/C=C/C(=O)SCCNC(=O)CCNC(=O)[C@H](O)C(C)(C)COP(=O)([O-])OP(=O)([O-])OC[C@H]1O[C@@H](n2cnc3c(N)ncnc32)[C@H](O)[C@@H]1OP(=O)([O-])[O-]
- H2O2 [hydrogen peroxide]: CHEBI:16240; formula H2O2, charge 0; SMILES OO
Reaction SMILES (left to right): CCCCC/C=C\C/C=C\C/C=C\C/C=C\CCCC(=O)SCCNC(=O)CCNC(=O)[C@H](O)C(C)(C)COP(=O)([O-])OP(=O)([O-])OC[C@H]1O[C@@H](N2C=NC3=C2N=CN=C3N)[C@H](O)[C@@H]1OP(=O)([O-])[O-].O=O>>CCCCC/C=C\C/C=C\C/C=C\C/C=C\C/C=C/C(=O)SCCNC(=O)CCNC(=O)[C@H](O)C(C)(C)COP(=O)([O-])OP(=O)([O-])OC[C@H]1O[C@@H](N2C=NC3=C2N=CN=C3N)[C@H](O)[C@@H]1OP(=O)([O-])[O-].[H]OO[H]
Status: preliminary, chemically balanced.

Enzymes curated in Swiss-Prot (7 proteins, 7 organisms):
- Bos taurus (Bovine): ACOX1, Peroxisomal acyl-coenzyme A oxidase 1 (Q3SZP5; physiological direction left-to-right; by similarity)
- Cavia porcellus (Guinea pig): ACOX1, Peroxisomal acyl-coenzyme A oxidase 1 (Q9Z1N0; physiological direction left-to-right; by similarity)
- Homo sapiens (Human): ACOX1, Peroxisomal acyl-coenzyme A oxidase 1 (Q15067; physiological direction left-to-right; curator inference; PMID:17458872, PMID:17603022)
- Mus musculus (Mouse): Acox1, Peroxisomal acyl-coenzyme A oxidase 1 (Q9R0H0; physiological direction left-to-right; by similarity)
- Phascolarctos cinereus (Koala): ACOX1, Peroxisomal acyl-coenzyme A oxidase 1 (Q8HYL8; physiological direction left-to-right; by similarity)
- Pongo abelii (Sumatran orangutan) (Pongo pygmaeus abelii): ACOX1, Peroxisomal acyl-coenzyme A oxidase 1 (Q5RC19; physiological direction left-to-right; by similarity)
- Rattus norvegicus (Rat): Acox1, Peroxisomal acyl-coenzyme A oxidase 1 (P07872; physiological direction left-to-right; by similarity)

Literature: PMID:35951481

These participants make up RHEA:84859: (5Z,8Z,11Z,14Z)-eicosatetraenoyl-CoA + O2 = (2E,5Z,8Z,11Z,14Z)-eicosatetraenoyl-CoA + H2O2
Comment: Inferred from experimental evidence in parent RHEA:78851.
Specific form of: a long-chain 2,3-saturated fatty acyl-CoA + O2 = a long-chain (2E)-enoyl-CoA + H2O2 (RHEA:78851)
